Pathway figure: Proposed model of PI3K activation in CM-RES clones
Paper: Receptor tyrosine kinase-dependent PI3K activation is an escape mechanism to vertical suppression of the EGFR/RAS/MAPK pathway in KRAS-mutated human colorectal cancer cell lines. Pietro Paolo Vitiello, et al. J Exp Clin Cancer Res. 2019;38:41. PMC6350302, F5
Possible Homo sapiens genes, matched automatically to the figure's text: EGFR, IGF1R, PTEN, MTOR

Caption: Proposed model of PI3K activation in CM-RES clones. a, in baseline conditions, the presence of activating KRAS mutations causes a sustained MAPK signaling independently from EGFR stimulation. b, after prolonged inhibition of the MAPK pathway through vertical suppression of EGFR and MEK, the compensatory upregulation of RTKs and their ligands generates a preferential association of RTK with PI3K
